Type: synthetic organic

Targets:
- Peroxisome proliferator-activated receptor-α [PPARA] (agonist; pEC50 6.3; human; PMID 15452359, 10691680)
- Peroxisome proliferator-activated receptor-γ [PPARG] (agonist, partial agonist; pKd 7.5; human; PMID 9836620, 14717706)

Ligand: farglitazar